GMP biosynthesis via salvage pathway in Escherichia coli O7:K1 (strain IAI39 / ExPEC)

Class: Purine metabolism

Sub-pathway: GMP from guanine
Step 1 of 1: Xanthine-guanine phosphoribosyltransferase, gene gpt (ECIAI39_0413), UniProt B7NK87, EC 2.4.2.-, 2.4.2.22
  guanine + 5-phospho-alpha-D-ribose 1-diphosphate => GMP + diphosphate [RHEA:25424]
  xanthine + 5-phospho-alpha-D-ribose 1-diphosphate => XMP + diphosphate [RHEA:10800]
  hypoxanthine + 5-phospho-alpha-D-ribose 1-diphosphate => IMP + diphosphate [RHEA:17973]
  Cofactors: Mg(2+)
  Location: Cell inner membrane; Peripheral membrane protein
  Function: Purine salvage pathway enzyme that catalyzes the transfer of the ribosyl-5-phosphate group from 5-phospho-alpha-D-ribose 1-diphosphate (PRPP) to the N9 position of the 6-oxopurines guanine and xanthine to form the corresponding ribonucleotides GMP (guanosine 5'-monophosphate) and XMP (xanthosine 5'-monophosphate), with the release of PPi. To a lesser extent, also acts on hypoxanthine.
  Evidence for the pathway: by sequence model
